Protein: CPLX1 (complexin 1)
Species: Bos taurus
Database: PhosphoSitePlus regulatory sites
Protein type: Vesicle
UniProt: Q0IIL7

Modified sites with a known effect (1):
- S115 phosphorylation: AAEEEDEsILDTVIK | domain Synaphin | function: molecular association, regulation | protein binding: STX1A (induced) | note: SNARE complex summarized by Syntaxin binding. | PMID 17266930
